Biosynthesis of lipopolysaccharide in Legionella pneumophila

Organism: Legionella pneumophila (NCBI taxon 446)
Biosynthetic class: saccharide
Locus: AJ007311.1
Annotation: completeness unknown, quality questionable.

Compounds
lipopolysaccharide: C205H366N3O117P5, 4897.1470 Da; SMILES CCCCCCCCCCCCCCCC1[C@H](OC([C@H]([C@@H]1OC(=O)CC(CCCCCCCCCCC)O)O)CO[C@H]2[C@H](C([C@@H](C(O2)CO[C@@]3(CC([C@H](C(O3)C(CO)O)O[C@H]4[C@@H](C([C@@H](C(O4)C(CO)O)OP(=O)(O)OP(=O)(O)OCCN)O[C@@H]5[C@@H](C([C@@H](C(O5)C(CO[C@@H]6[C@@H](C([C@](CO6)(C(CO)O)O)O)O)O)OP(=O)(O)O)O[C@@H]7C(C([C@@H](C(O7)CO[C@@H]8C(C([C@H](C(O8)CO)O)O)O)O)O[C@@H]9C(C([C@H](C(O9)CO)O)O)O[C@@H]1C(C([C@@H](C(O1)CO)O[C@@H]1C(C([C@H](C(O1)CO)O)OC1[C@@H](C(C([C@@H](O1)C)O[C@@H]1C(C([C@@H](C(O1)CO)O)O[C@@H]1C(C[C@H](C(O1)C)O)O)O[C@@H]1C(C([C@H](C(O1)CO)O)O)O)O)O)O)O)O[C@@H]1[C@H](C([C@@H](C(O1)CO)O)O)NC(=O)C)O)O)O)O[C@@]1(CC([C@H](C(O1)C(CO)O)O)O[C@@]1(CC([C@H](C(O1)C(CO)O)O)O)C(=O)O)C(=O)O)C(=O)O)OP(=O)(O)O)OC(=O)CC(CCCCCCCCCCC)OC(=O)CCCCCCCCCCCCC)NC(=O)CC(CCCCCCCCCCC)OC(=O)CCCCCCCCCCC)CP(=O)(O)O; database ids pubchem:11970143

Genes, in cluster order
CAB65189.1 (339 aa, + strand): putative glycosyl transferase. predicted role: biosynthetic, additional; domains Glycos_transf_2
CAB65190.1 (297 aa, + strand): putative glycosyl transferase. predicted role: biosynthetic, additional; domains Glycos_transf_2
CAB65191.1 (382 aa, - strand): hypothetical protein
wzt (CAB65192.1; 474 aa, - strand): Wzt protein. predicted role: transport
wzm (CAB65193.1; 283 aa, - strand): Wzm protein
CAB65194.1 (548 aa, - strand): hypothetical protein
CAB65195.1 (505 aa, - strand): hypothetical protein. predicted role: biosynthetic, additional; domains Epimerase_2
CAB65196.1 (239 aa, + strand): hypothetical protein. predicted role: biosynthetic, additional
CAB65197.1 (363 aa, + strand): hypothetical protein
CAB65198.1 (333 aa, + strand): hypothetical protein. predicted role: biosynthetic, additional; domains APH
CAB65199.1 (369 aa, + strand): hypothetical protein
CAB65200.1 (598 aa, + strand): hypothetical protein
CAB65201.1 (356 aa, - strand): hypothetical protein
wecA (CAB65202.1; 334 aa, - strand): WecA protein. predicted role: biosynthetic, additional; domains Glycos_transf_4
CAB65203.1 (318 aa, - strand): hypothetical protein. predicted role: biosynthetic, additional; domain order NAD_binding_4
rmlA (CAB65204.1; 291 aa, - strand): RmlA protein. predicted role: biosynthetic, additional; domains NTP_transf_3
gpi (CAB65205.1; 497 aa, - strand): Gpi protein
rmlB (CAB65206.1; 351 aa, - strand): RmlB protein. predicted role: biosynthetic, additional; domain order NAD_binding_4
rmlD (CAB65207.1; 294 aa, - strand): RmlD protein. predicted role: biosynthetic, additional; domain order NAD_binding_4
rmlC (CAB65208.1; 188 aa, - strand): RmlC protein. predicted role: biosynthetic, additional; domains dTDP_sugar_isom
CAB65209.1 (280 aa, - strand): hypothetical protein. predicted role: biosynthetic, additional; domains DegT_DnrJ_EryC1
CAB65210.1 (419 aa, - strand): putative acetyl transferase. predicted role: biosynthetic, additional; domains DegT_DnrJ_EryC1
neuC (CAB65211.1; 377 aa, - strand): N-acylglucosamine 2-epimerase. predicted role: biosynthetic, additional; domains Epimerase_2
neuB (CAB65212.1; 338 aa, - strand): N-acetylneuraminic acid condensing enzyme
neuA (CAB65213.1; 232 aa, - strand): CMP-N-acetlyneuraminic acid synthetase
hisH (CAB65214.1; 213 aa, - strand): glutamine amidotransferase
hisF (CAB65215.1; 212 aa, - strand): HisF protein
CAB65216.1 (460 aa, - strand): hypothetical protein
CAB65217.1 (272 aa, + strand): hypothetical protein
CAB65218.1 (94 aa, + strand): hypothetical protein

References: PMID 11043980